Rotenone Susceptibility Phenotype in Olfactory Derived Patient Cells as a Model of Idiopathic Parkinson’s Disease
Rotenone Susceptibility Phenotype in Olfactory Derived Patient Cells as a Model of Idiopathic Parkinson’s Disease. M. Murtaza, et al. PLoS One. 2016;11(4):e0154544. PMC4849794, Fig 7

(A) Graphical representation of the Rotenone induced response in control and patient-derived cells. Ingenuity Pathway annotation mRNA set. Induced mRNAs in red and repressed in green.

Automatic matches of the figure's words to Homo sapiens gene names (unchecked): OAT, STAT1, JUN, E2F4, TAF6, DES
